Globoside NOR2 (d18:1(4E))
==========================

SwissLipids class SLM:000758207.
Synonyms: alpha-D-galactosyl-(1->4)-N-acetyl-beta-D-galactosaminyl-(1->3)-alpha-D-galactosyl-(1->4)-N-acetyl-beta-D-galactosaminyl-(1->3)-alpha-D-galactosyl-(1->4)-beta-D-galactosyl-(1->4)-beta-D-glucosyl-(1<->1')-N-acylsphingosine
Parent class: Globoside NOR2
Formula: C65H112N3O38R
SMILES: [C@H]([C@@H](/C=C/CCCCCCCCCCCCC)O)(NC(=O)*)CO[C@@H]1O[C@@H]([C@@H](O[C@@H]2O[C@@H]([C@H](O[C@@H]3[C@@H]([C@@H](O[C@H]4[C@@H]([C@H]([C@@H](O[C@@H]5[C@@H]([C@@H](O[C@H]6[C@@H]([C@H]([C@@H](O)[C@H](O6)CO)O[C@@H]7[C@@H]([C@@H](O)[C@H]([C@@H](CO)O7)O)O)NC(C)=O)[C@H]([C@@H](CO)O5)O)O)[C@H](O4)CO)O)NC(C)=O)[C@H]([C@@H](CO)O3)O)O)[C@@H]([C@H]2O)O)CO)[C@@H]([C@H]1O)O)CO
ChEBI: CHEBI:140620
Lipid structures in the class: 85